monomethylarsonous acid
Rattus norvegicus, Comparative Toxicogenomics Database, MeSH C406082

Monomethylarsonous acid results in increased expression of mRNA:
- App, Bace1, Il1b, Il6, Mif, Ptgs2, Tnf (PMID 27321306)
- Atf4, Ddit3 (PMID 22425709)

Monomethylarsonous acid affects the expression of protein:
- F2 (PMID 19167414)

Monomethylarsonous acid results in decreased expression of:
- Snca (PMID 25639566)

Interactions in context:
- CAT protein results in decreased oxidation of monomethylarsonous acid (PMID 18619986)
- [CAT protein results in decreased oxidation of monomethylarsonous acid] which results in decreased chemical synthesis of monomethylarsonic acid (PMID 18619986)
- monomethylarsonous acid promotes the reaction [Phenylephrine results in increased activity of RHOA protein] (PMID 21708234)

Effects on cell and tissue processes:
- [Foscarnet results in decreased arsenate ion transmembrane transport] which results in decreased abundance of monomethylarsonous acid, in Bile (PMID 11509741)
- monomethylarsonous acid results in increased cell death, in Neurons, Cells, Cultured (PMID 25639566)
- monomethylarsonous acid results in increased positive regulation of cell population proliferation, in Cerebral Cortex, Astrocytes, Cells, Cultured (PMID 27321306)
- monomethylarsonous acid results in increased positive regulation of cellular metabolic process, in Cerebral Cortex, Astrocytes, Cells, Cultured (PMID 27321306)
- monomethylarsonous acid results in increased positive regulation of reactive oxygen species biosynthetic process, in Cerebral Cortex, Astrocytes, Cells, Cultured (PMID 27321306)
